# potassium voltage-gated channel Shaker-related subfamily A member 1
KEGG ortholog K04874
Symbol: KCNA1, KV1.1

## Pathways
IgSF CAM signaling (map04517)

## Diseases
Episodic ataxias (H00749)

## Functional classification
KEGG Orthology (KO) > Brite Hierarchies > Protein families: signaling and cellular processes > Ion channels
Ion channels > Voltage-gated cation channels > Potassium channel, voltage-gated (Kv)

## Genes in model organisms
Homo sapiens (human): KCNA1
Mus musculus (house mouse): Kcna1
Drosophila melanogaster (fruit fly): Sh
Caenorhabditis elegans (nematode): shk-1
Rattus norvegicus (rat): Kcna1
Danio rerio (zebrafish): kcna1b, kcna1a

## Cross-references
GO: 0005249
TC: 1.A.1.2.6 1.A.1.2.12

## References
Gubitosi-Klug RA et al. The human Kv1.1 channel is palmitoylated, modulating voltage sensing: Identification of a palmitoylation consensus sequence. Proc Natl Acad Sci U S A 102:5964-8 (2005) doi:10.1073/pnas.0501999102
Ramaswami M et al. Human potassium channel genes: Molecular cloning and functional expression. Mol Cell Neurosci 1:214-23 (1990) doi:10.1016/1044-7431(90)90004-N
